PRIMA1 (Homo sapiens): relations recorded in Comparative Toxicogenomics Database
Pathway Commons computed the links between genes from records about chemicals. Many just mean that two genes share a chemical or a treatment in the cited papers.

PRIMA1 has its expression controlled by NOG [PMID 27188386].
PRIMA1 is affected by 17alpha-ethynylestradiol [PMID 18936297, 20170705, 26865667]; Resveratrol [PMID 23557933]; aristolochic acid A [PMID 33212167]; belinostat [PMID 27188386]; benzo[a]pyrene [PMID 20106945, 21632981, 27901495]; bis(2-ethylhexyl) phthalate [PMID 31163220]; bisphenol A [PMID 20170705]; calcitriol [PMID 21592394]; cyclosporin A [PMID 25562108]; dicrotophos [PMID 28302478]; dorsomorphin [PMID 27188386]; doxorubicin [PMID 29803840]; genistein [PMID 26865667]; iron dichloride [PMID 35984750]; mercury dibromide [PMID 26272509, 27188386]; methylmercury chloride [PMID 28001369]; nickel atom [PMID 24768652, 25583101]; p-chloromercuribenzoic acid [PMID 26272509, 27188386]; phenylmercury acetate [PMID 26272509, 27188386]; sunitinib [PMID 31533062]; testosterone [PMID 21592394]; thimerosal [PMID 27188386]; trichostatin A [PMID 24935251]; triclosan [PMID 30510588]; tris(2-butoxyethyl) phosphate [PMID 29024780].
PRIMA1 is affected by urethane [PMID 28818685]; valproic acid [PMID 24935251, 25979313]; vorinostat [PMID 27188386].